Ortholog: 9-cis-epoxycarotenoid dioxygenase
KEGG ortholog K09840
Symbol: NCED
EC: 1.13.11.51

Reactions catalysed:
9'-cis-Neoxanthin + Oxygen <=> Xanthoxin + C25-Allenic-apo-aldehyde (R06952)
9-cis-Violaxanthin + Oxygen <=> Xanthoxin + C25-Epoxy-apo-aldehyde (R06953)
9-cis-Epoxycarotenoid + Oxygen <=> Xanthoxin + 12'-apo-Carotenal (R09682)

Pathways:
Carotenoid biosynthesis (map00906)
Metabolic pathways (map01100)
Biosynthesis of secondary metabolites (map01110)

Modules:
Abscisic acid biosynthesis, plants, 9'-cis-neoxanthin/9-cis-violaxanthin => abscisic acid (M00372)

Functional classification:
Enzymes > 1. Oxidoreductases > 1.13  Acting on single donors with incorporation of molecular oxygen (oxygenases) > 1.13.11  With incorporation of two atoms of oxygen > 1.13.11.51  9-cis-epoxycarotenoid dioxygenase

Genes in model organisms:
Arabidopsis thaliana (thale cress): NCED5, NCED9, NCED3, NCED6, NCED2, NCED4
Oryza sativa japonica (Japanese rice): 4330451, NCED3, 4342424, 4352125, 9270250

Cross-references:
GO: 0045549

References:
Tan BC et al. Genetic control of abscisic acid biosynthesis in maize. Proc Natl Acad Sci U S A 94:12235-40 (1997) PMID:9342392
Qin X and Zeevaart JA. The 9-cis-epoxycarotenoid cleavage reaction is the key regulatory step of abscisic acid biosynthesis in water-stressed bean. Proc Natl Acad Sci U S A 96:15354-61 (1999) doi:10.1073/pnas.96.26.15354
Iuchi S et al. Regulation of drought tolerance by gene manipulation of 9-cis-epoxycarotenoid dioxygenase, a key enzyme in abscisic acid biosynthesis in Arabidopsis. Plant J 27:325-33 (2001) doi:10.1046/j.1365-313x.2001.01096.x
